Reaction: Thiamine diphosphate + Acetylphosphinate + GCL <-> GCL-ThDP-ligand complex (SABIO-RK)

Escherichia coli: tartronate-semialdehyde synthase (EC 4.1.1.47), gcl (P0AEP7). Source: Glyoxylate carboligase: a unique thiamin diphosphate- dependent enzyme that can cycle between the 4'-aminopyrimidinium and 1',4'-iminopyrimidine tautomeric forms in the absence of the conserved glutamate (PMID 22970650).
  - GCL + Thiamine diphosphate + Acetylphosphinate => GCL-ThDP-ligand complex; cofactor Mg2+, FAD